# TFAM
Organism: Homo sapiens
Identifier: Q00059
Protein name: Transcription factor A, mitochondrial

Regulation collected from pathway and interaction resources:
CSNK1D (Casein kinase I isoform delta) activates TFAM [ACSN, Wang; PMID 15327769, 15747065]
MAPK1 (Mitogen-activated protein kinase 1) acts on TFAM [PhosphoSite; PMID 24768991]
NRF1 (Nuclear respiratory factor 1) activates TFAM [SPIKE; PMID 16230352]
PRKACA (cAMP-dependent protein kinase catalytic subunit alpha) activates TFAM [HPRD, PhosphoSite, SIGNOR, iPTMnet; PMID 23201127]
Signalling regulators without a cited paper, each acts on TFAM: CDK2 [PhosphoSite, iPTMnet]
Signalling regulators without a cited paper, each activates TFAM: CSNK1E [Wang]; STK24 [PhosphoNetworks, Wang]
MYC (Myc proto-oncogene protein) induces transcription of TFAM [ExTRI, IntAct, Pavlidis2021, TRRUST, DoRothEA confidence D; PMID 15988031, 24360282]
FOXC1 (Forkhead box protein C1) induces transcription of TFAM [NTNU.Curated; PMID 21784897]
NFE2L2 (Nuclear factor erythroid 2-related factor 2) induces transcription of TFAM [ExTRI, NTNU.Curated; PMID 8108407]
PPARG (Peroxisome proliferator-activated receptor gamma) induces transcription of TFAM [GOA; PMID 29182484]
PPARGC1A (Peroxisome proliferator-activated receptor gamma coactivator 1-alpha) induces transcription of TFAM [GOA, KEGG; PMID 29182484]
Transcription factors without a cited paper, each regulates transcription of TFAM: E2F4 [PAZAR, RegNetwork, TRED, DoRothEA confidence A]
hsa-miR-199a* targets the mRNA of TFAM [miRTarBase; PMID 28126676]
hsa-miR-200a-3p targets the mRNA of TFAM [miRTarBase; PMID 24684598]
hsa-miR-494-3p targets the mRNA of TFAM [miRTarBase; PMID 23047984]
Phosphorylation at Ser55 by PRKACA [HPRD, PhosphoSite, SIGNOR; PMID 23201127]
Phosphorylation at Ser56 by PRKACA [HPRD, PhosphoSite]
Phosphorylation at Ser61 by PRKACA [PhosphoSite]
Phosphorylation at Thr122 by CDK2 [PhosphoSite]
Phosphorylation at Ser124 by CDK2 [PhosphoSite]
Phosphorylation at Ser160 by PRKACA [PhosphoSite]
Phosphorylation at Ser177 by MAPK1 [PhosphoSite]
Binding partners, no direction known: MGST3 [HuRI, IntAct; PMID 32296183]; PPARGC1B [KEGG]; TFB1M [HPRD, SPIKE; PMID 12068295, 12897151]; TFB2M [HINT, HPRD; PMID 12897151, 29149603, 12068295]

Intercellular roles and location: intracellular